Left side:
- 15-hydroxy-(5Z,8Z,11Z,13E)-eicosatetraenoate [(5Z,8Z,11Z,13E)-15-HETE(1−)]: CHEBI:78832; formula C20H31O3, charge -1; SMILES CCCCCC(O)/C=C/C=C\C/C=C\C/C=C\CCCC(=O)[O-]
- ATP [ATP(4−)]: CHEBI:30616; formula C10H12N5O13P3, charge -4; SMILES Nc1ncnc2c1ncn2[C@@H]1O[C@H](COP(=O)([O-])OP(=O)([O-])OP(=O)([O-])[O-])[C@@H](O)[C@H]1O
- CoA [coenzyme A(4−)]: CHEBI:57287; formula C21H32N7O16P3S, charge -4; SMILES CC(C)(COP(=O)([O-])OP(=O)([O-])OC[C@H]1O[C@@H](n2cnc3c(N)ncnc32)[C@H](O)[C@@H]1OP(=O)([O-])[O-])[C@@H](O)C(=O)NCCC(=O)NCCS
Right side:
- 15-hydroxy-(5Z,8Z,11Z,13E)-eicosatetraenoyl-CoA [15-hydroxy-(5Z,8Z,11Z,13E)-icosatetraenoyl-CoA(4−)]: CHEBI:136409; formula C41H62N7O18P3S, charge -4; SMILES CCCCCC(O)/C=C/C=C\C/C=C\C/C=C\CCCC(=O)SCCNC(=O)CCNC(=O)[C@H](O)C(C)(C)COP(=O)([O-])OP(=O)([O-])OC[C@H]1O[C@@H](n2cnc3c(N)ncnc32)[C@H](O)[C@@H]1OP(=O)([O-])[O-]
- AMP [adenosine 5'-monophosphate(2−)]: CHEBI:456215; formula C10H12N5O7P, charge -2; SMILES Nc1ncnc2c1ncn2[C@@H]1O[C@H](COP(=O)([O-])[O-])[C@@H](O)[C@H]1O
- diphosphate [diphosphate(3−)]: CHEBI:33019; formula HO7P2, charge -3; SMILES O=P([O-])([O-])OP(=O)([O-])O
Reaction SMILES (left to right): CCCCCC(O)/C=C/C=C\C/C=C\C/C=C\CCCC(=O)[O-].NC1=NC=NC2=C1N=CN2[C@@H]1O[C@H](COP(=O)([O-])OP(=O)([O-])OP(=O)([O-])[O-])[C@@H](O)[C@H]1O.CC(C)(COP(=O)([O-])OP(=O)([O-])OC[C@H]1O[C@@H](N2C=NC3=C2N=CN=C3N)[C@H](O)[C@@H]1OP(=O)([O-])[O-])[C@@H](O)C(=O)NCCC(=O)NCCS>>CCCCCC(O)/C=C/C=C\C/C=C\C/C=C\CCCC(=O)SCCNC(=O)CCNC(=O)[C@H](O)C(C)(C)COP(=O)([O-])OP(=O)([O-])OC[C@H]1O[C@@H](N2C=NC3=C2N=CN=C3N)[C@H](O)[C@@H]1OP(=O)([O-])[O-].NC1=NC=NC2=C1N=CN2[C@@H]1O[C@H](COP(=O)([O-])[O-])[C@@H](O)[C@H]1O.O=P([O-])([O-])OP(=O)([O-])O
Status: approved, chemically balanced.

Enzymes curated in Swiss-Prot (17 proteins, 5 organisms):
- Rattus norvegicus (Rat): Acsl4, Long-chain-fatty-acid--CoA ligase 4 (O35547; physiological direction left-to-right; experimental; PMID:28209804); Acsl5, Long-chain-fatty-acid--CoA ligase 5 (O88813; physiological direction left-to-right; experimental; PMID:28209804); Acsl1, Long-chain-fatty-acid--CoA ligase 1 (P18163; physiological direction left-to-right; experimental; PMID:28209804); Acsl6, Long-chain-fatty-acid--CoA ligase 6 (P33124; physiological direction left-to-right; experimental; PMID:28209804); Acsl3, Fatty acid CoA ligase Acsl3 (Q63151; physiological direction left-to-right; experimental; PMID:28209804)
- Cavia porcellus (Guinea pig): ACSL1, Long-chain-fatty-acid--CoA ligase 1 (Q9JID6; physiological direction left-to-right; by similarity)
- Homo sapiens (Human): ACSL4, Long-chain-fatty-acid--CoA ligase 4 (O60488; physiological direction left-to-right; by similarity); ACSL3, Fatty acid CoA ligase Acsl3 (O95573; physiological direction left-to-right; by similarity); ACSL1, Long-chain-fatty-acid--CoA ligase 1 (P33121; physiological direction left-to-right; by similarity); ACSL6, Long-chain-fatty-acid--CoA ligase 6 (Q9UKU0; physiological direction left-to-right; by similarity); ACSL5, Long-chain-fatty-acid--CoA ligase 5 (Q9ULC5; physiological direction left-to-right; by similarity)
- Mus musculus (Mouse): Acsl1, Long-chain-fatty-acid--CoA ligase 1 (P41216; physiological direction left-to-right; by similarity); Acsl5, Long-chain-fatty-acid--CoA ligase 5 (Q8JZR0; physiological direction left-to-right; by similarity); Acsl6, Long-chain-fatty-acid--CoA ligase 6 (Q91WC3; physiological direction left-to-right; by similarity); Acsl3, Fatty acid CoA ligase Acsl3 (Q9CZW4; physiological direction left-to-right; by similarity); Acsl4, Long-chain-fatty-acid--CoA ligase 4 (Q9QUJ7; physiological direction left-to-right; by similarity)
- Pongo abelii (Sumatran orangutan) (Pongo pygmaeus abelii): ACSL3, Fatty acid CoA ligase Acsl3 (Q5R668; physiological direction left-to-right; by similarity)

Literature: PMID:28209804

These participants make up RHEA:52116: 15-hydroxy-(5Z,8Z,11Z,13E)-eicosatetraenoate + ATP + CoA = 15-hydroxy-(5Z,8Z,11Z,13E)-eicosatetraenoyl-CoA + AMP + diphosphate
Gene Ontology function: GO:0004467 long-chain fatty acid-CoA ligase activity
Specific form of: a long-chain fatty acid + ATP + CoA = a long-chain fatty acyl-CoA + AMP + diphosphate (RHEA:15421)
